# Reductive citrate cycle (Arnon-Buchanan cycle)
KEGG module M00173
Class: Pathway modules > Energy metabolism > Carbon fixation

## Reaction steps
(1) Acetyl-CoA => Pyruvate. 2 Reduced ferredoxin + Acetyl-CoA + CO2 + 2 H+ <=> 2 Oxidized ferredoxin + Pyruvate + CoA (R01196, EC 1.2.7.1, 1.2.7.11); catalysed by pyruvate ferredoxin oxidoreductase alpha subunit (porA, K00169), pyruvate ferredoxin oxidoreductase beta subunit (porB, K00170), pyruvate ferredoxin oxidoreductase delta subunit (porD, K00171), pyruvate ferredoxin oxidoreductase gamma subunit (porC, porG, K00172), 2-oxoglutarate/2-oxoacid ferredoxin oxidoreductase subunit alpha (korA, oorA, K00174), 2-oxoglutarate/2-oxoacid ferredoxin oxidoreductase subunit beta (korB, oorB, K00175), pyruvate-ferredoxin/flavodoxin oxidoreductase (por, nifJ, K03737). Genes: E. coli ydbK. Alternatively: Pyruvate + CoA + Oxidized flavodoxin <=> Acetyl-CoA + CO2 + Reduced flavodoxin (R10866, EC 1.2.8.1, 1.2.7.-); catalysed by pyruvate-ferredoxin/flavodoxin oxidoreductase (por, nifJ, K03737), pyruvate synthase (flavodoxin) subunit A (porA, K28726), pyruvate synthase (flavodoxin) subunit B (porB, K28727), pyruvate synthase (flavodoxin) subunit C (porC, K28728), pyruvate synthase (flavodoxin) subunit D (porD, K28729). Genes: E. coli ydbK.
(2) Pyruvate => Phosphoenolpyruvate. ATP + Pyruvate + H2O <=> AMP + Phosphoenolpyruvate + Orthophosphate (R00199, EC 2.7.9.2); catalysed by pyruvate, water dikinase (pps, ppsA, K01007). Genes: E. coli ppsA. Alternatively: ATP + Pyruvate + Orthophosphate <=> AMP + Phosphoenolpyruvate + Diphosphate (R00206, EC 2.7.9.1); catalysed by pyruvate, orthophosphate dikinase (ppdK, K01006). Genes: Arabidopsis PPDK.
(3) Phosphoenolpyruvate => Oxaloacetate. Orthophosphate + Oxaloacetate <=> H2O + Phosphoenolpyruvate + CO2 (R00345, EC 4.1.1.31); catalysed by phosphoenolpyruvate carboxylase (ppc, K01595). Genes: Arabidopsis PPC1, PPC4, PPC2, PPC3; E. coli ppc.
- Alternative to steps 2-3: Pyruvate => Oxaloacetate. ATP + Pyruvate + HCO3- <=> ADP + Orthophosphate + Oxaloacetate (R00344, EC 6.4.1.1); catalysed by pyruvate carboxylase (PC, pyc, K01958), pyruvate carboxylase subunit A (pycA, K01959), pyruvate carboxylase subunit B (pycB, K01960). Genes: human PC; budding yeast PYC2, PYC1.
(4) Oxaloacetate => (S)-Malate. (S)-Malate + NAD+ <=> Oxaloacetate + NADH + H+ (R00342, EC 1.1.1.299, 1.1.1.37); catalysed by malate dehydrogenase (mdh, K00024). Genes: E. coli mdh.
(5) (S)-Malate => Fumarate. (S)-Malate <=> Fumarate + H2O (R01082, EC 4.2.1.2); catalysed by fumarate hydratase, class I (fumA, fumB, K01676), fumarate hydratase subunit alpha (fumA, K01677), fumarate hydratase subunit beta (fumB, K01678), fumarate hydratase, class II (fumC, FH, K01679). Genes: human FH; budding yeast FUM1; Arabidopsis FUM1, FUM2; E. coli fumA, fumB, fumC.
(6) Fumarate => Succinate. Quinone + Succinate <=> Hydroquinone + Fumarate (R02164, EC 1.3.5.1); catalysed by succinate dehydrogenase flavoprotein subunit (sdhA, frdA, K00239), succinate dehydrogenase iron-sulfur subunit (sdhB, frdB, K00240), succinate dehydrogenase cytochrome b subunit (sdhC, frdC, K00241), succinate dehydrogenase membrane anchor subunit (sdhD, frdD, K00242). Genes: E. coli sdhA, sdhB, sdhC, sdhD. Alternatively: Succinate + NAD+ <=> Fumarate + NADH + H+ (R00402, EC 1.3.1.6); catalysed by NADH-dependent fumarate reductase subunit A (frdA, K18556), NADH-dependent fumarate reductase subunit B (frdB, K18557), NADH-dependent fumarate reductase subunit C (frdC, K18558), NADH-dependent fumarate reductase subunit D (frdD, K18559), NADH-dependent fumarate reductase subunit E (frdE, K18560).
(7) Succinate => Succinyl-CoA. ATP + Succinate + CoA <=> ADP + Orthophosphate + Succinyl-CoA (R00405, EC 6.2.1.5); catalysed by succinyl-CoA synthetase alpha subunit (sucD, K01902), succinyl-CoA synthetase beta subunit (sucC, K01903). Genes: E. coli sucD, sucC.
(8) Succinyl-CoA => 2-Oxoglutarate. 2 Reduced ferredoxin + Succinyl-CoA + CO2 + 2 H+ <=> 2 Oxidized ferredoxin + 2-Oxoglutarate + CoA (R01197, EC 1.2.7.11, 1.2.7.3); catalysed by 2-oxoglutarate/2-oxoacid ferredoxin oxidoreductase subunit alpha (korA, oorA, K00174), 2-oxoglutarate/2-oxoacid ferredoxin oxidoreductase subunit beta (korB, oorB, K00175), 2-oxoglutarate ferredoxin oxidoreductase subunit delta (korD, oorD, K00176), 2-oxoglutarate ferredoxin oxidoreductase subunit gamma (korC, oorC, K00177).
(9) 2-Oxoglutarate => Isocitrate. Isocitrate + NADP+ <=> 2-Oxoglutarate + CO2 + NADPH + H+ (R00267, EC 1.1.1.42); catalysed by isocitrate dehydrogenase (IDH1, IDH2, K00031). Genes: human IDH1, IDH2; budding yeast IDP1, IDP2, IDP3; Arabidopsis ICDH, cICDH, AT5G14590; E. coli icd.
(10) Isocitrate => cis-Aconitate. Isocitrate <=> cis-Aconitate + H2O (R01900, EC 4.2.1.3); catalysed by aconitate hydratase 2 / 2-methylisocitrate dehydratase (acnB, K01682), aconitate hydratase A / 2-methylisocitrate dehydratase (acnA, K27802). Genes: E. coli acnB, acnA.
(11) cis-Aconitate => Citrate. Citrate <=> cis-Aconitate + H2O (R01325, EC 4.2.1.3); catalysed by aconitate hydratase 2 / 2-methylisocitrate dehydratase (acnB, K01682), aconitate hydratase A / 2-methylisocitrate dehydratase (acnA, K27802). Genes: E. coli acnB, acnA.
(12) Citrate => (3S)-Citryl-CoA. ATP + Citrate + CoA <=> ADP + Orthophosphate + (3S)-Citryl-CoA (R01322, EC 6.2.1.18); catalysed by citryl-CoA synthetase large subunit (ccsA, K15232), citryl-CoA synthetase small subunit (ccsB, K15233).
(13) (3S)-Citryl-CoA => Oxaloacetate + Acetyl-CoA. (3S)-Citryl-CoA <=> Acetyl-CoA + Oxaloacetate (R00354, EC 4.1.3.34); catalysed by citryl-CoA lyase (ccl, K15234).
- Alternative to steps 12-13: Citrate => Acetyl-CoA. ATP + Citrate + CoA <=> ADP + Orthophosphate + Acetyl-CoA + Oxaloacetate (R00352, EC 2.3.3.8); catalysed by ATP-citrate lyase alpha-subunit (aclA, K15230), ATP-citrate lyase beta-subunit (aclB, K15231).

## Required orthologs, block by block
(1) [complex of pyruvate ferredoxin oxidoreductase alpha subunit (porA, K00169) + pyruvate ferredoxin oxidoreductase beta subunit (porB, K00170) + pyruvate ferredoxin oxidoreductase delta subunit (porD, K00171) + pyruvate ferredoxin oxidoreductase gamma subunit (porC, porG, K00172)] or pyruvate-ferredoxin/flavodoxin oxidoreductase (por, nifJ, K03737) or [complex of pyruvate synthase (flavodoxin) subunit A (porA, K28726) + pyruvate synthase (flavodoxin) subunit B (porB, K28727) + pyruvate synthase (flavodoxin) subunit D (porD, K28729) + pyruvate synthase (flavodoxin) subunit C (porC, K28728)]
(2) [[pyruvate, water dikinase (pps, ppsA, K01007) or pyruvate, orthophosphate dikinase (ppdK, K01006)], then phosphoenolpyruvate carboxylase (ppc, K01595)] or [complex of pyruvate carboxylase subunit A (pycA, K01959) + pyruvate carboxylase subunit B (pycB, K01960)] or pyruvate carboxylase (PC, pyc, K01958)
(3) malate dehydrogenase (mdh, K00024)
(4) fumarate hydratase, class I (fumA, fumB, K01676) or fumarate hydratase, class II (fumC, FH, K01679) or [complex of fumarate hydratase subunit alpha (fumA, K01677) + fumarate hydratase subunit beta (fumB, K01678)]
(5) [complex of succinate dehydrogenase flavoprotein subunit (sdhA, frdA, K00239) + succinate dehydrogenase iron-sulfur subunit (sdhB, frdB, K00240) + optionally succinate dehydrogenase cytochrome b subunit (sdhC, frdC, K00241) + optionally succinate dehydrogenase membrane anchor subunit (sdhD, frdD, K00242)] or [complex of NADH-dependent fumarate reductase subunit A (frdA, K18556) + NADH-dependent fumarate reductase subunit B (frdB, K18557) + NADH-dependent fumarate reductase subunit C (frdC, K18558) + NADH-dependent fumarate reductase subunit D (frdD, K18559) + NADH-dependent fumarate reductase subunit E (frdE, K18560)]
(6) complex of succinyl-CoA synthetase alpha subunit (sucD, K01902) + succinyl-CoA synthetase beta subunit (sucC, K01903)
(7) complex of 2-oxoglutarate/2-oxoacid ferredoxin oxidoreductase subunit alpha (korA, oorA, K00174) + 2-oxoglutarate/2-oxoacid ferredoxin oxidoreductase subunit beta (korB, oorB, K00175) + optionally 2-oxoglutarate ferredoxin oxidoreductase subunit gamma (korC, oorC, K00177) + optionally 2-oxoglutarate ferredoxin oxidoreductase subunit delta (korD, oorD, K00176)
(8) isocitrate dehydrogenase (IDH1, IDH2, K00031)
(9) aconitate hydratase A / 2-methylisocitrate dehydratase (acnA, K27802) or aconitate hydratase 2 / 2-methylisocitrate dehydratase (acnB, K01682)
(10) [complex of ATP-citrate lyase alpha-subunit (aclA, K15230) + ATP-citrate lyase beta-subunit (aclB, K15231)] or [[complex of citryl-CoA synthetase large subunit (ccsA, K15232) + citryl-CoA synthetase small subunit (ccsB, K15233)], then citryl-CoA lyase (ccl, K15234)]

## Logical definition
(K00169+K00170+K00171+K00172,K03737,K28726+K28727+K28729+K28728) (((K01007,K01006) K01595),K01959+K01960,K01958) K00024 (K01676,K01679,K01677+K01678) (K00239+K00240-K00241-K00242,K18556+K18557+K18558+K18559+K18560) (K01902+K01903) (K00174+K00175-K00177-K00176) K00031 (K27802,K01682) (K15230+K15231,(K15232+K15233 K15234))

## Organisms with the complete set
- 41 genomes: Bacteria 41
- Including Sulfurimonas denitrificans, Sulfurimonas autotrophica, Sulfurimonas lithotrophica, Sulfurimonas paralvinellae, Sulfurimonas sediminis, Candidatus Sulfurimonas baltica

## Pathways
- Carbon fixation pathways in prokaryotes (map00720)
- Metabolic pathways (map01100)
- Microbial metabolism in diverse environments (map01120)
- Carbon metabolism (map01200)

## References
- Aoshima M et al. A novel enzyme, citryl-CoA lyase, catalysing the second step of the citrate cleavage reaction in Hydrogenobacter thermophilus TK-6. Mol Microbiol 52:763-70 (2004) doi:10.1111/j.1365-2958.2004.04010.x
